Ortholog: nucleolar protein 6
KEGG ortholog K14789
Symbol: NOP6

## Functional classification
* KEGG Orthology (KO) > Brite Hierarchies > Protein families: genetic information processing > Ribosome biogenesis
* Ribosome biogenesis > Eukaryotic type > 90S particles > Other 90S particles

## Genes in model organisms
* Drosophila melanogaster (fruit fly): CG3594
* Saccharomyces cerevisiae (budding yeast): NOP6
* Schizosaccharomyces pombe (fission yeast): SPOM_SPBC365.04C

## References
* Buchhaupt M et al. Mutations in the nucleolar proteins Tma23 and Nop6 suppress the malfunction of the Nep1 protein. FEMS Yeast Res 7:771-81 (2007) PMID:17425675
